EC 2.4.1.317: O-mycaminosyltylonolide 6-deoxyallosyltransferase

Class: Transferases (EC 2.-.-.-) > Glycosyltransferases (EC 2.4.-.-) > Hexosyltransferases (EC 2.4.1.-)
Reaction catalysed:
- 5-O-beta-D-mycaminosyltylonolide + dTDP-6-deoxy-alpha-D-allose = demethyllactenocin + dTDP + H(+)
Rhea reactions: 5-O-beta-D-mycaminosyltylonolide + dTDP-6-deoxy-alpha-D-allose = demethyllactenocin + dTDP + H(+) (RHEA:15357)
Comments:
- The enzyme participates in the biosynthetic pathway of the macrolide antibiotic tylosin, which is produced by several species of Streptomyces bacteria.

Swiss-Prot proteins (1 in 1 organisms):
- Streptomyces fradiae (Streptomyces roseoflavus): tylN (O70023)
